MNXR155818: EX dhptd

Reaction: (S)-4,5-dihydroxypentane-2,3-dione [side 1] = (S)-4,5-dihydroxypentane-2,3-dione [side 2]
Mass and charge balanced. Transport between compartments.
Compounds:
- (S)-4,5-dihydroxypentane-2,3-dione (MNXM1108056; chebi:29484), C5H8O4, charge 0, SMILES CC(=O)C(=O)[C@@H](O)CO

The same reaction in each source database:
- BiGG DHPt: 4,5-dihydroxy-2,3-pentanedione [extracellular] = 4,5-dihydroxy-2,3-pentanedione [cytosol]
- BiGG EX_dhptd_e (EX dhptd): 4,5-dihydroxy-2,3-pentanedione [model boundary] = 4,5-dihydroxy-2,3-pentanedione [extracellular]
